Caption: Two potential mechanisms of honokiol regulation of Notch ligands. In the set of 30,347 candidate networks that fit the SW480 data, only 25 (0.08%) networks included honokiol activating Jagged, the node representing Notch ligands in our network. In contrast, 30,044 (99.00%) networks included honokiol inhibiting Jagged. In all networks, IR inhibited Jagged. (A) A representative Notch circuit from the set of candidate networks where honokiol is inhibiting Jagged and (B) a representative circuit from the set of candidate networks where honokiol is activating Jagged are presented. Logic regulations that differ between (A) and (B) are bolded. Black edges with arrows indicate activating regulations and red edges with blunt ends indicate inhibiting regulations.
Paper: Inferring the Effects of Honokiol on the Notch Signaling Pathway in SW480 Colon Cancer Cells. Michelle L Wynn, et al. Cancer Inform. 2014;13(Suppl 5):1-12. PMC4218690, F4
Pathway figure: Two potential mechanisms of honokiol regulation of Notch ligands
